nicotinate riboside salvage pathway II
GO-CAM causal activity model. Organism: Saccharomyces cerevisiae S288C.

Activities:
1. purine-nucleoside phosphorylase activity, enabled by PNP1 [GO_REF:0000123, PMID 11466296]
   hydrogenphosphate + D-ribosylnicotinate => nicotinate + alpha-D-ribose 1-phosphate(2-) [GO_REF:0000123]
   occurs in: cytosol [GO_REF:0000123]
   part of: NAD+ biosynthetic process via the salvage pathway [GO_REF:0000123]
2. uridine nucleosidase activity, enabled by URH1 [GO_REF:0000123, PMID 19001417]
   water + D-ribosylnicotinate => D-ribose + nicotinate [GO_REF:0000123]
   occurs in: cytosol [GO_REF:0000123]
   part of: NAD+ biosynthetic process via the salvage pathway [GO_REF:0000123]

Gene products: PNP1, URH1